2-ketoglutarate dehydrogenase complex

Organism: Saccharomyces cerevisiae S288C
Source: YeastCyc 27.5

Steps:
1. 2-oxoglutarate + a [2-oxoglutarate dehydrogenase E2 protein] N6-lipoyl-L-lysine + H+ => a [2-oxoglutarate dehydrogenase E2 protein] N6-S-succinyldihydrolipoyl-L-lysine + CO2 (EC 1.2.4.2; 2OXOGLUTDECARB-RXN)
   enzyme: alpha-ketoglutarate dehydrogenase, encoded by KGD1 (YIL125W)
   follows step 3
2. coenzyme A + a [2-oxoglutarate dehydrogenase E2 protein] N6-S-succinyldihydrolipoyl-L-lysine => succinyl-CoA + a [2-oxoglutarate dehydrogenase E2 protein] N6-dihydrolipoyl-L-lysine (EC 2.3.1.61; RXN0-1147)
   enzyme: dihydrolipoyl transsuccinylase, encoded by KGD2 (YDR148C); evidence: PMID 2072900
   enzyme: dihydrolipoyl transsuccinylase, encoded by KGD2 (YDR148C)
3. a [2-oxoglutarate dehydrogenase E2 protein] N6-dihydrolipoyl-L-lysine + NAD+ => a [2-oxoglutarate dehydrogenase E2 protein] N6-lipoyl-L-lysine + NADH + H+ (EC 1.8.1.4; RXN-7716)
   enzyme: dihydrolipoamide dehydrogenase, encoded by LPD1 (YFL018C)

Genes (3): KGD1, KGD2, LPD1

Identifier: PWY-5084
Synonyms: 2-oxoglutarate dehydrogenase complex; 2-ketoglutarate dehydrogenase complex
Pathway class: Respiration
Evidence: computational, experimental
References: PMID 2072900
